SynGO synapse annotation of P2ry4
GO-CAM causal activity model. Organism: Rattus norvegicus.
Rationale: The paper defines pharmacological finger print to implicate P2Y receptors in modulation of transmitter release. Selected figures independently show subcellular fractionation/western blotting and immunocytochemical staining of isolated synaptosomes. Using commercial antibodies characterized for selective signal upon recombinant expression of cDNA the authors evidence both pre (Figure 5C) and post (6B) synaptic localization. 27/10/2017 Pim - The functional data shown in Figs.1-3 is not specific at the gene paralog level. Gene level involvement is inferred from the integration of gene expression data that assumes that the effects shown with non-specific pharmacological tools are mediated by the gene with the highest expression. - I agree to making this BP annotation w/o direct gene level intervention to capture the involvement of purinergic receptors at the synapse. - Two annotations will be made in this phase of the project relating to the data in Fig.3 ('regulation of presynaptic cytosolic calcium levels (GO:0099509)') and in Fig.1-2 ('regulation of SV exocytosis') - The signaling role of the receptors ('purinergic receptor signaling pathway (GO:0035587)') will be implemented in next phase of the project.. Experimental description: Materials and methods: Male Wistar (6-8 weeks of age 140-160g; Harlan Iberica, Barcelona, Spain) were used throughout this study.......

Annotated activities:
1. activity of P2ry4 [PMID 16000618]
   part of: regulation of presynaptic cytosolic calcium ion concentration (occurs in glutamatergic synapse (part of hippocampal formation)) [PMID 16000618]

Gene products: P2ry4